# RafR regulon

Organism: Bifidobacterium longum NCC2705
Source: RegPrecise 3
Regulator type: Transcription factor
Regulation mode: activator
Size: 4 genes in 2 operons
Method: comparative genomics reconstruction; positions are relative to the first gene's start codon

Regulated operons:
Operon rafB-rafC-rafD
  Site: TTTATTGCGTTAATCACAAAATA at -155 (score 5.5)
  rafB (BL1521): Raffinose ABC transporter, substrate-binding protein
  rafC (BL1522): Raffinose ABC transporter, permease protein 1
  rafD (BL1523): Raffinose ABC transporter, permease protein 2
Operon rafR
  Site: TATTTTGTGATTAACGCAATAAA at -41 (score 5.5)
  rafR (BL1520): Raffinose utilization transcriptional regulator, ROK family

Biological process: Raffinose utilization
Regulator family: ROK
Regulator locus tag: BL1520
Regulog: RafR - Bifidobacteriaceae
